Aldosterone signaling pathway most significantly affected by oregano with 19 genes
The Effects of Continual Consumption of Origanum vulgare on Liver Transcriptomics. Yadav S. Bajagai, et al. Animals (Basel). 2021 Feb;11(2):398. PMC7915382, Figure 1

Aldosterone signaling pathway most significantly affected by oregano with 19 genes. Oregano significantly inhibited pathways included, IGF-1 Signaling, PI3K Signaling in B Lymphocytes, CREB Signaling in Neurons, Gαq Signaling, Thrombin Signaling, Production of Nitric Oxide and Reactive Oxygen Species in Macrophages, Synaptic Long Term Depression, IL-3 Signaling, LPS-stimulated MAPK Signaling, CCR3 Signaling in Eosinophils, α-Adrenergic Signaling, Growth Hormone Signaling, Melatonin Signaling, Pancreatic Adenocarcinoma Signaling, Apelin Endothelial Signaling Pathway, Th1 Pathway, IL-6 Signaling, with full pathway list and statistics provided in . Activated pathways were Colanic Acid Building Blocks Biosynthesis, BAG2 Signaling Pathway, LPS/IL-1 Mediated Inhibition of RXR Function, Antioxidant Action of Vitamin C, and PTEN Signaling, as in .

Automatic matches of the figure's words to Homo sapiens gene names (unchecked): AR, ICMT, CRAT, PDK1, NEDD4
